IAV NS1 to oligoadenylate synthetase (OAS)/RNase L pathway
KEGG network element N00724, Homo sapiens
Type: Pathogen

[Definition]
NS1 -| OAS

[Steps]
(1) NS1 inhibits OAS (OAS1, OAS2, OAS3).

[Perturbants]
K19396 (NS1)  NS1; Influenza A virus non-structural protein 1

[Genes]
OAS1; 2'-5'-oligoadenylate synthetase 1 (GeneID 4938)
OAS2; 2'-5'-oligoadenylate synthetase 2 (GeneID 4939)
OAS3; 2'-5'-oligoadenylate synthetase 3 (GeneID 4940)

[Network maps]
NLR signaling (nt06521)
Influenza A virus (IAV) (nt06170)

[Pathways]
Influenza A (hsa05164)

[Diseases]
Influenza (H00398)

[References]
Osterlund P et al. Incoming influenza A virus evades early host recognition, while influenza B virus induces interferon expression directly upon entry. J Virol 86:11183-93 (2012) doi:10.1128/JVI.01050-12
Hale BG et al. The multifunctional NS1 protein of influenza A viruses. J Gen Virol 89:2359-76 (2008) doi:10.1099/vir.0.2008/004606-0
Michael P et al. Influenza A induced cellular signal transduction pathways. J Thorac Dis 5 Suppl 2:S132-41 (2013) doi:10.3978/j.issn.2072-1439.2013.07.42
Hale BG et al. Innate immune evasion strategies of influenza viruses. Future Microbiol 5:23-41 (2010) doi:10.2217/fmb.09.108
